# acetyl-CoA carboxyltransferase regulon

Organism: Escherichia coli K-12 MG1655
Source: RegulonDB 14.5
Regulator type: regulator
Targets: 2 genes (0 activated, 2 repressed, 0 both)

Regulated transcription units and genes:
- accA: accA, acetyl-CoA carboxyltransferase subunit α
    repressor; weak evidence (inferred from direct assay). PMID 19965770
- accD: accD, acetyl-CoA carboxyltransferase subunit β
    repressor; weak evidence (inferred from direct assay). PMID 19965770
